Pathway: D-alanine degradation
Organism: Klebsiella pneumoniae subsp. pneumoniae (strain ATCC 700721 / MGH 78578)

Class: Amino-acid degradation

Sub-pathway: NH(3) and pyruvate from D-alanine
Step 1 of 1: D-amino acid dehydrogenase, gene dadA (KPN78578_22740), UniProt A6TAW4, EC 1.4.99.-
  a D-alpha-amino acid + A + H2O = a 2-oxocarboxylate + AH2 + NH4(+) [RHEA:18125]
  Cofactors: FAD
  Function: Oxidative deamination of D-amino acids.
